hypotaurine
Salmo salar, Comparative Toxicogenomics Database, MeSH C003949

Effects on cell and tissue processes:
- [Chlorpyrifos results in decreased cysteine biosynthetic process] which results in decreased abundance of hypotaurine, in Hepatocytes (PMID 31536758)
- [Dichlorodiphenyl Dichloroethylene affects regulation of cellular amino acid metabolic process] which results in decreased abundance of hypotaurine, in Hepatocytes, Cells, Cultured (PMID 29148584)
